ATP5F1A (Homo sapiens): relations recorded in HumanCyc
These relations were computed from reaction records, so a cited paper may support only one of the underlying steps.

ATP5F1A catalyses a step that follows the step catalysed by AK1 [PMID 12110673]; AK2 [PMID 195572, 8843353, 9434148, 11485571, 11959398, 12110673 and 1 more]; AK3 [PMID 11485571, 11959398, 12110673, 15528193]; AK4 [PMID 12110673]; AK5 [PMID 10215863, 12110673]; AK7 [PMID 12110673]; AK8 [PMID 12110673]; DNM1 [PMID 12110673]; DNM1L [PMID 12110673]; DNM2 [PMID 12110673]; DNM3 [PMID 12110673]; GUK1 [PMID 8663313, 12110673]; LHPP [PMID 12110673]; LSG1 [PMID 12110673]; MTG1 [PMID 12110673]; NADK [PMID 11594753, 12110673]; NAXD [PMID 12110673, 21994945]; NME1 [PMID 9924799, 12110673]; NME2 [PMID 9924799, 12110673]; NME2P1 [PMID 12110673]; NME3 [PMID 12110673]; NME4 [PMID 9098850, 9099850, 11959398, 12110673, 15528193]; NME5 [PMID 12110673]; NME6 [PMID 12110673]; NME7 [PMID 12110673].
ATP5F1A catalyses a step that follows the step catalysed by NOCT [PMID 12110673, 31147539]; NTPCR [PMID 12110673, 17291528]; PPA1 [PMID 12110673]; PPA2 [PMID 12110673]; PRUNE1 [PMID 12110673].
ATP5F1A catalyses a step that precedes the step catalysed by ADCY1 [PMID 12110673]; ADCY10 [PMID 12110673]; ADCY2 [PMID 12110673]; ADCY3 [PMID 12110673]; ADCY4 [PMID 12110673]; ADCY5 [PMID 12110673]; ADCY6 [PMID 12110673]; ADCY7 [PMID 12110673]; ADCY8 [PMID 12110673]; ADCY9 [PMID 12110673]; CGAS [PMID 12110673, 30007416]; ENTPD1 [PMID 8529670, 8955160, 12110673]; ENTPD3 [PMID 12110673]; ENTPD8 [PMID 12110673]; NADK [PMID 11594753, 12110673]; NME1 [PMID 9924799, 12110673]; NME2 [PMID 9924799, 12110673]; NME2P1 [PMID 12110673]; NME3 [PMID 12110673]; NME4 [PMID 9098850, 9099850, 11959398, 12110673, 15528193]; NME5 [PMID 12110673]; NME6 [PMID 12110673]; NME7 [PMID 12110673]; OAS1 [PMID 3753689, 12110673]; OAS2 [PMID 3350819, 12110673].
ATP5F1A catalyses a step that precedes the step catalysed by OAS3 [PMID 3350819, 9880533, 12110673].